TYSND1
Type: protein
Organism: Homo sapiens
Identifier: Q2T9J0
Protein name: Peroxisomal leader peptide-processing protease

Targets:
1. TYSND1 up-regulates the activity of ACOX1 by cleavage. PMID 17255948
2. TYSND1 up-regulates the activity of SCP2 by cleavage. PMID 17255948
3. TYSND1 down-regulates the activity of TYSND1 by cleavage. PMID 22002062